Candidate Homo sapiens genes, from OCR of the figure and alias matching: STAT6, CISH, STAT2, STAT5A, JAK2, JAK3, TYK2, JAK1, STAT3, STAT1, STAT4, STAT5B

Caption: Activation and regulation of the JAK-STAT pathway. STAT homodimers or heterodimers translocate to the nucleus. Cytokines signal by approximating receptors and associated janus kinases (JAKs), initiating a cascade of phosphorylation (P). This results in the phosphorylation and dimerisation of STATs, which translocate to the nucleus initiating gene transcription. In addition to genes involved in survival, proliferation, and function, STATs initiate transcription of SOCS. SOCS inhibits cytokine signaling by (1) binding to JAKs and directly inhibiting their kinase activity; (2) blocking STAT recruitment to the cytokine receptor; and (3) targeting the receptor or its JAK for degradation by the proteasome.
Paper: The Role of Suppressors of Cytokine Signalling in Human Neoplasms. Walid Sasi, et al. Mol Biol Int. 2014;2014:630797. PMC3976820, F1
Pathway figure: Activation and regulation of the JAK-STAT pathway
